A KEGG ortholog group

## Diseases
Perlman syndrome (H01412)

## Functional classification
KEGG Orthology (KO) > Brite Hierarchies > Protein families: genetic information processing > Messenger RNA biogenesis
Messenger RNA biogenesis > Eukaryotic type > mRNA surveillance and transport factors > mRNA cycle factors > P-body specific factors

The ortholog described above: DIS3-like exonuclease 2
KEGG ortholog K18758
Symbol: DIS3L2
EC: 3.1.13.-

## Genes in model organisms
Homo sapiens (human): DIS3L2
Mus musculus (house mouse): Dis3l2
Caenorhabditis elegans (nematode): disl-2
Arabidopsis thaliana (thale cress): AT1G77680
Rattus norvegicus (rat): Dis3l2
Danio rerio (zebrafish): dis3l2
Schizosaccharomyces pombe (fission yeast): dis32
Oryza sativa japonica (Japanese rice): 4330762

## Cross-references
COG: COG0557

## References
Lubas M et al. Exonuclease hDIS3L2 specifies an exosome-independent 3'-5' degradation pathway of human cytoplasmic mRNA. EMBO J 32:1855-68 (2013) doi:10.1038/emboj.2013.135
